MNXR199021: reaction in the MetaNetX namespace

Reaction: 11-Carbonyl-20beta-hydroxycucurbitadienol + [Reduced NADPH---hemoprotein reductase] + O2 = 11-Carbonyl-2beta,20beta-dihydroxycucurbitadienol + [Oxidized NADPH---hemoprotein reductase] + H2O
Not balanced or not checked.
EC numbers: 1.14.14.-

The same reaction in each source database:
- KEGG R12832: 11-Carbonyl-20beta-hydroxycucurbitadienol + [Reduced NADPH---hemoprotein reductase] + Oxygen <=> 11-Carbonyl-2beta,20beta-dihydroxycucurbitadienol + [Oxidized NADPH---hemoprotein reductase] + H2O
